PIK3CD, phosphatidylinositol-4,5-bisphosphate 3-kinase, catalytic subunit delta (Homo sapiens)
============================================================

Lipid-related gene in the LIPID MAPS Proteome Database (LMP000687). Gene ID 5293. UniProt O00329.

Synonyms: APDS; IMD14; P110DELTA; PI3K; p110D
Map Location: 1p36.2
Summary: Phosphoinositide 3-kinases (PI3Ks) phosphorylate inositol lipids and are involved in the immune response. The protein encoded by this gene is a class I PI3K found primarily in leukocytes. Like other class I PI3Ks (p110-alpha p110-beta, and p110-gamma), the encoded protein binds p85 adapter proteins and GTP-bound RAS. However, unlike the other class I PI3Ks, this protein phosphorylates itself, not p85 protein.[provided by RefSeq, Jul 2010]
Similarity: Contains PI3K/PI4K domain.
Similarity: Contains PIK helical domain.
KEGG pathways: AMPK signaling pathway; cAMP signaling pathway; cGMP-PKG signaling pathway; Signaling pathways regulating pluripotency of stem cells
GO function: ATP binding (IEA); kinase activity (IEA); phosphotransferase activity, alcohol group as acceptor (IEA)
GO process: phosphatidylinositol-mediated signaling (IEA); phosphatidylinositol phosphorylation (IEA)
Domains: Armadillo-type fold; C2 domain; Phosphatidylinositol 3-/4-kinase, catalytic domain; Phosphatidylinositol 3-kinase Ras-binding (PI3K RBD) domain; Phosphatidylinositol 3-kinase adaptor-binding (PI3K ABD) domain; Phosphatidylinositol 3-kinase, C2 domain; Phosphatidylinositol 3/4-kinase, conserved site; Phosphatidylinositol Kinase; Phosphoinositide 3-kinase, accessory (PIK) domain; Protein kinase-like domain; Ubiquitin-related domain